Pathway: S-adenosyl-L-methionine biosynthesis
Organism: Haloarcula marismortui (strain ATCC 43049 / DSM 3752 / JCM 8966 / VKM B-1809) (Halobacterium marismortui)

Class: Amino-acid biosynthesis

Sub-pathway: S-adenosyl-L-methionine from L-methionine
Step 1 of 1: S-adenosylmethionine synthase, gene mat (rrnAC1233), UniProt Q5V2S5, EC 2.5.1.6
  L-methionine + ATP + H2O = S-adenosyl-L-methionine + phosphate + diphosphate [RHEA:21080]
  Cofactors: Mg(2+)
  Function: Catalyzes the formation of S-adenosylmethionine from methionine and ATP.
  Evidence for the pathway: by sequence model
